Microbial production of isoquinoline alkaloids as plant secondary metabolites based on metabolic engineering research
Microbial production of isoquinoline alkaloids as plant secondary metabolites based on metabolic engineering research. Fumihiko SATO, et al. Proc Jpn Acad Ser B Phys Biol Sci. 2013 May 10;89(5):165-182. PMC3722365, F7

Production of IQA from dopamine in E. coli. The “fundamental IQA synthetic module” for the production of (S)-reticuline, which is the key substance in the IQA synthetic pathway, was constructed in E. coli with the genes of four enzymes (NCS, 6OMT, CNMT and 4′OMT) cloned from C. japonica and a microbial enzyme (MAO).
